Fructose contribution to the pentose phosphate pathway
Fructose Metabolism in Cancer. Nils Krause, et al. Cells. 2020 Dec;9(12):2635. PMC7762580, F2

Fructose contribution to the pentose phosphate pathway. Fructose can contribute to the oxidative (blue) as well as the non-oxidative (red) pentose phosphate pathway (PPP). To enter the oxidative PPP, fructose has to be either metabolized via the polyol pathway to glucose and further to G6P or directly via HK to F6P which can be converted to G6P. Direct phosphorylation via HK to F6P provides also a substrate for the non-oxidative PPP. Together with GA3P, F6P is converted by TKT to X5P and E4P. GA3P can also be provided by fructose metabolized via KHK. Both F6P and GA3P are used in further reactions of the non-oxidative PPP, demonstrating multiple entry points of fructose into the non-oxidative PPP. AKR1B1: aldo-keto reductase family 1, member B1; ALDO: aldolase; E4P: erythrose 4-phosphate; F6P: fructose 6-phosphate; G3P: glycerol 3-phosphate; GA3P: glyceraldehyde 3-phosphate; GLUT1: glucose transporter 1; GLUT5: fructose transporter; GPI: glucose-6-phosphate isomerase; HK: hexokinase; KHK: keto hexokinase; PFK: phosphofructokinase; SORD: sorbitol dehydrogenase; TCA: tricarboxylic acid cycle; TPI: triose-phosphate isomerase. TKT: transketolase; TALDO: transaldolase; G6PDH: glucose-6-phosphate deyhdrogenase; GSH: glutathione; GSSG: glutathione disulfide; 6PGL: 6-phosphogluconolactonase; 6PGDH: 6-phosphogluconate dehydrogenase; RPE: ribulose 5-phosphate 3-epimerase; RPI: ribose-5-phosphate isomerase; X5P: xylulose 5-phosphate.

Candidate Homo sapiens genes, from OCR of the figure and alias matching: SORD, AKR1B1, KHK, GPI, TKT, ALDOB, ALDOA, ALDOC, RPE
